A drug

Efficacy:
  Pharmaceutic aid (liquid adhesive bandage)

This drug is Pyroxylin (JP18/USP/INN).
KEGG drug D03586

Classification:
  Classification of Japanese OTC drugs > Agents for integumentary system > 54 Disinfectants (incl. special bandages)
  Risk category of Japanese OTC drugs > Third-class OTC drugs > Inorganic and organic chemicals > Pyroxylin
  Drugs listed in the Japanese Pharmacopoeia > Chemicals

Comment:
  Component of Collodion

Cross-references:
  CAS: 9004-70-0
  PubChem: 17397699
  NIKKAJI: J1.308K
